Metabolism of Other Amino Acids:Taurine and hypotaurine metabolism in an organism that the file does not name
Subsystem of OptFlux repository model iCY1106, a genome-scale metabolic model of an organism that the file does not name. It holds 3 reactions and 5 genes.

reaction | equation | compartment | EC | gene rule | PMID
MAL0464: glutamate decarboxylase | H+ + l-cysteate => carbon dioxide + taurine | cytoplasm | 4.1.1.15 | (MA-162-57) or (MA-055-308) | -
MAL0466: taurine dioxygenase | 2-oxoglutarate + oxygen + taurine => carbon dioxide + sulfite + succinate + aminoacetaldehyde | cytoplasm | 1.14.11.17 | MA-189-266 | -
MAL0465: gamma-glutamyltransferase | glutathione + L-alanine => l-gamma-glutamyl-l-alanine + cys-gly | mitochondrion | 2.3.2.2 | (MA-090-101) or (MA-297-191) | -